NGD-61338
organism not stated, Comparative Toxicogenomics Database, MeSH C555857

Interactions in context:
- NGD-61338 binds to and results in decreased activity of INPPL1 protein (PMID 19531013)
